Pathway figure: Possible role of Kynurenine pathway involvement in dopaminergic neurodegenerative process through microglia activation: Parkinson's disease is associated with chronic activation of microglia, which also can be induced by LPS or Rotenone treatments
Paper: The Involvement of Neuroinflammation and Kynurenine Pathway in Parkinson's Disease. Anna Zinger, et al. Parkinsons Dis. 2011;2011:716859. PMC3109408, Figure 5

Caption: The possible role of Kynurenine pathway involvement in dopaminergic neurodegenerative process through microglia activation: Parkinson's disease is associated with chronic activation of microglia, which also can be induced by LPS or Rotenone treatments. Classic microglia activation release neurotoxic substances including reactive oxygen species (ROS) and proinflammatory cytokines as INF-γ, potent activator of Kynurenine pathway (KP). KP in activated microglia leads to upregulation of 3HK and QUIN. 3HK is toxic primarily as a result of conversion to ROS. The combined effects of ROS and NMDA receptor-mediated excitotoxicity by QUIN contribute to the dysfunction of neurons and their death. However, picolinic acid (PIC) produced through KP activation in neurons, has the ability to protect neurons against QUIN-induced neurotoxicity, being NMDA agonist. Microglia can become overactivated, by proinflammatory mediators and stimuli from dying neurons and cause perpetuating cycle of further microglia activation microgliosis. Excessive microgliosis will cause neurotoxicity to neighbouring neurons and resulting in neuronal death, contributing to progression of Parkinson's disease.
